Hypothetical mechanism for the regulatory effects of circRNA hsa_circ_002577 in EC
CircRNA hsa_circ_0002577 accelerates endometrial cancer progression through activating IGF1R/PI3K/Akt pathway. Yu Wang, et al. J Exp Clin Cancer Res. 2020;39:169. PMC7450704, F8

The hypothetical mechanism for the regulatory effects of circRNA hsa_circ_002577 in EC. Hsa_circ_002577 competitively binds to miR-625-5p, resulting in the upregulation of IGF1R and subsequent activation of PI3K/Akt signaling pathway, which eventually leads to the proliferation, migration, and invasion of EC cells, and the tubule formation in HUVECs

Text mining of the figure suggests these Homo sapiens genes: IGF1R, AKT1, AKT2, AKT3, PIK3CA, PIK3CB, PIK3CD, PIK3CG, PIK3R3, PIK3R4, PIK3R5, PIK3R6, PIK3R1, PIK3R2
